apo-ACP (cpd12370) in ModelSEED biochemistry

formula HOR, charge 0, mass 18.0; SMILES *[NH2+][C@@H](CO)C(*)=O

Synonyms: -Ser-; Apo-[acyl-carrier-protein]; L-serine residue; L-seryl; Ser; a [3-hydroxy-3-methylglutaryl-CoA reductase] L-serine; a [ClbG aminomalonyltransferase]-L-serine; a [protein with EGF-like domain]-L-serine

KEGG C03688; MetaCyc Acetyl-CoA-carboxylases-L-serine, ClbG-Serine, EGF-Domain-Protein-L-Serine; ChEBI 29999; BiGG apoACP

Formed in:
- H2O + ACP <=> 2 H+ + Phosphopantetheine + apo-ACP (rxn06022, EC 3.1.4.14)
- [ClbG aminomalonyltransferase]-aminomalonyl-L-serine + a holo [ClbK polyketide synthase] <=> apo-ACP (rxn57361)
- [ClbG aminomalonyltransferase]-aminomalonyl-L-serine + a holo [ClbO polyketide synthase] <=> apo-ACP (rxn57582)
- H2O + LDL-receptor-O-phospho-L-serine <=> Phosphate + apo-ACP (rxn58215)
- Phosphate + H+ + LDL-receptor-O-phospho-L-serine <=> PPi + apo-ACP (rxn60026)
Consumed in:
- CoA + apo-ACP <=> Adenosine 3-5-bisphosphate + ACP (rxn06023, EC 2.7.8.-, 2.7.8.7)
- apo-ACP <=> ACP (rxn11062)
- apo-ACP + 2'-(5''-triphosphoribosyl)-3'-dephospho-CoA <=> PPi + ACP (rxn40445)
- Acetyl-CoA + apo-ACP <=> Adenosine 3-5-bisphosphate + Acetyl-ACP (rxn52310)
- apo-ACP + aminomalonyl-[L-seryl-carrier protein ClbE] <=> [ClbG aminomalonyltransferase]-aminomalonyl-L-serine + a holo-[L-seryl-carrier protein ClbE] (rxn57473)
- ATP + apo-ACP <=> ADP + H+ + LDL-receptor-O-phospho-L-serine (rxn57691)
- S-Adenosyl-L-methionine + apo-ACP <=> L-Methionine + H+ + 5'-Deoxyadenosine + Protein-formylglycine (rxn58264)
- UDP-glucose + apo-ACP <=> UDP + H+ + a [protein with EGF-like domain]-3-O-(beta-D-glucosyl)-L-serine (rxn59707)
- UDP-xylose + apo-ACP <=> UDP + H+ + Core-Protein-L-Ser-Xyl (rxn60469)